Phenolic Malonylglucosides Biosynthesis (SMP0012076, PW012938)

Organism: Arabidopsis thaliana
Category: Metabolite Pathway / Metabolic

Summary:
Naphthols, harmful phenolic foreign compounds encountered by plants in the soil, must be modified to lower their toxicity. A yet unelucidated phenol beta-glucosyltransferase (coloured orange in the image) in Arabidopsis thaliana glucosylates napthtols (e.g. 2-naphthol into 2-naphthol glucoside, 1-naphthol into 1-naphthol glucoside). Glucosylation may then be followed by malonylation catalyzed by phenolic glucoside malonyltransferase ( e.g. 4-methylumbelliferyl glucoside into 4-methylumbelliferone 6'-O-malonylglucoside, 2-naphthol glucoside into 2-naphthol 6'-O-malonylglucoside, and 1-naphthol glucoside into 1-naphthol 6'-O-malonylglucoside). Unlike the excreted glucosides, the malonylated compounds are retained within vacuoles.

Proteins:
phenol beta-glucosyltransferase (?, Z0Z000); phenolic glucoside malonyltransferase 1 (PMAT1, Q940Z5)

Metabolites:
1-Naphthol; 1-naphthol 6'-O-malonylglucoside; 1-naphthol glucoside; 2-Naphthol; 2-naphthol 6'-O-malonylglucoside; 2-naphthol glucoside; 4-methylumbelliferone 6'-O-malonylglucoside; 4-methylumbelliferyl glucoside; Coenzyme A; Hydrogen Ion; Malonyl-CoA; Uridine 5'-diphosphate; Uridine diphosphate glucose

Steps:
1. Malonyl-CoA + 4-methylumbelliferyl glucoside => 4-methylumbelliferone 6'-O-malonylglucoside + Coenzyme A; catalyst: phenolic glucoside malonyltransferase 1 (PMAT1); EC 2.3.1.-; in Cytosol
2. 2-Naphthol + Uridine diphosphate glucose => Hydrogen Ion + Uridine 5'-diphosphate + 2-naphthol glucoside; catalyst: phenol beta-glucosyltransferase (?); EC 2.4.1.35; in Cytosol
3. Malonyl-CoA + 2-naphthol glucoside => 2-naphthol 6'-O-malonylglucoside + Coenzyme A; catalyst: phenolic glucoside malonyltransferase 1 (PMAT1); in Cytosol
4. Uridine diphosphate glucose + 1-Naphthol => Hydrogen Ion + 1-naphthol glucoside + Uridine 5'-diphosphate; catalyst: phenol beta-glucosyltransferase (?); EC 2.4.1.35; in Cytosol
5. Malonyl-CoA + 1-naphthol glucoside => Coenzyme A + 1-naphthol 6'-O-malonylglucoside; catalyst: phenolic glucoside malonyltransferase 1 (PMAT1); in Cytosol

References:
PMID 20626660, PMID 10048488, PMID 27862469, PMID 14593172